Pathway figure: Pipeline used to study the multimorbidities between psychiatric and cognitive phenotypes
Paper: GWAS SNPs Impact Shared Regulatory Pathways Amongst Multimorbid Psychiatric Disorders and Cognitive Functioning. Evgeniia Golovina, et al. Front Psychiatry. 2020;11:560751. PMC7649776, F2
Possible Homo sapiens genes, matched automatically to the figure's text: RPL34, RPL17, RPL35

Caption: Pipeline used to study the multimorbidities between psychiatric and cognitive phenotypes. SNPs associated with ADHD, anxiety, BD, SCZ, UD, and cognitive functioning were obtained from the GWAS Catalog and analyzed using CoDeS3D () to identify the genes associated with significant spatial eQTLs. Phenotype-specific lists of eQTLs are presented in . Pathway analysis was used to identify pathways containing co-occurring eGenes for the different phenotypes (). Drug-eGene interaction analysis was performed to identify druggable genes ().
